Pathway: fatty acid biosynthesis
Organism: Phenylobacterium zucineum (strain HLK1)

Class: Lipid metabolism

Member: Acyl carrier protein, gene acpP (PHZ_c1559), UniProt B4RAG3
  Location: Cytoplasm
  Function: Carrier of the growing fatty acid chain in fatty acid biosynthesis.
  Evidence for the pathway: by sequence model
